An enzyme

Reaction
loganin + [reduced NADPH---hemoprotein reductase] + O2 = secologanin + [oxidized NADPH---hemoprotein reductase] + 2 H2O

Reactions in KEGG
Loganate + [Reduced NADPH---hemoprotein reductase] + Oxygen <=> Secologanate + [Oxidized NADPH---hemoprotein reductase] + 2 H2O (R05833)
Loganin + [Reduced NADPH---hemoprotein reductase] + Oxygen <=> Secologanin + [Oxidized NADPH---hemoprotein reductase] + 2 H2O (R03555)

Substrates
loganin; [reduced NADPH---hemoprotein reductase]; O2

Products
secologanin; [oxidized NADPH---hemoprotein reductase]; H2O

Pathways
Monoterpenoid biosynthesis (map00902)
Metabolic pathways (map01100)
Biosynthesis of secondary metabolites (map01110)

This enzyme is secologanin synthase.
EC 1.14.19.62
Class: Oxidoreductases > Acting on paired donors, with incorporation or reduction of molecular oxygen > With oxidation of a pair of donors resulting in the reduction of O2 to two molecules of water
Systematic name: loganin,[reduced NADPH---hemoprotein reductase]:oxygen oxidoreductase (ring-cleaving)

Comment
A cytochrome P-450 (heme-thiolate) protein. Secologanin is the precursor of the monoterpenoid indole alkaloids and ipecac alkaloids.

Orthologs
secologanin synthase (CYP72A1, K13400)

History
EC 1.14.19.62 created 2002 as EC 1.3.3.9, transferred 2018 to EC 1.14.19.62

References
Yamamoto H et al. Transformation of loganin and 7-deoxyloganin into secologanin by Lonicera japonica cell suspension cultures. Phytochemistry 50:417-422 (1999)
Yamamoto H et al. Secologanin synthase which catalyzes the oxidative cleavage of loganin into secologanin is a cytochrome P450. Phytochemistry 53:7-12 (2000) PMID:10656401
Irmler S et al. Indole alkaloid biosynthesis in Catharanthus roseus: new enzyme activities and identification of cytochrome P450 CYP72A1 as secologanin synthase. Plant J 24:797-804 (2000) PMID:11135113
